Relations of Homo sapiens SLC25A41 in Comparative Toxicogenomics Database, through Pathway Commons

SLC25A41 is affected by Resveratrol [PMID 23557933]; acrylamide [PMID 32763439]; benzo[a]pyrene [PMID 26238291, 27901495]; bisphenol A [PMID 31601247]; cadmium atom [PMID 35301059]; copper(II) sulfate [PMID 19549813]; fulvestrant [PMID 31601247]; paracetamol [PMID 26690555]; propanal [PMID 26079696].